Pathway figure: An integrated yeast‐based process for cis,cis‐muconic acid production
Paper: An integrated yeast‐based process for cis,cis‐muconic acid production. Guokun Wang, et al. Biotechnol Bioeng. 2022 Feb;119(2):376-387. PMC9299173, F1

Caption: Biosynthetic pathway for cis,cis‐muconic acid production in Saccharomyces cerevisiae. Native and heterologous enzymes manipulated in this study are marked in orange and purple, respectively. EcaroG: DAHP synthase from Escherichia coli, EcaroB: 3‐dehydroquinate synthase from E. coli, EcaroD: 3‐dehydroquinase from E. coli, and EcaroE: shikimate dehydrogenase from E. coli, PaAroZ: DHS dehydratase from Podospora anserina, KpAroY: subunits of functional PCA decarboxylase from Klebsiella pneumoniae, CaCatA: catechol 1,2‐dioxygenase from Candida albicans; Glu: glucose, G6P: glucose 6‐phosphate, Ru5P: ribulose 5‐phosphate, PEP: phosphoenolpyruvate, E4P: erythrose 4‐phosphate, PYR: pyruvate, OAA: oxaloacetic acid, DAHP: 3‐deoxyarabinoheptulosonate 7‐phosphate, 3‐DHS: 3‐dehydroshikimate, PCA: protocatechuic acid, CCM: cis,cis‐muconic acid, 3‐DHQ: 3‐dehydroquinate, EPSP: 5‐enolpyruvylshikimate‐3‐phosphate, AA: amino acid
